Pathway: Glycolipid metabolism
Organism: Mycobacterium tuberculosis (strain ATCC 35801 / TMC 107 / Erdman)

Class: Glycolipid metabolism

Member: Trehalose 2-sulfotransferase, gene stf0 (ERDMAN_0329), UniProt A0A0H3L952, EC 2.8.2.37
  alpha,alpha-trehalose + 3'-phosphoadenylyl sulfate = 2-O-sulfo-alpha,alpha-trehalose + adenosine 3',5'-bisphosphate + H(+) [RHEA:41608]
  Function: Catalyzes the sulfuryl group transfer from 3'-phosphoadenosine-5'-phosphosulfate (PAPS) to trehalose, leading to trehalose-2-sulfate (T2S). The sulfation of trehalose is the first step in the biosynthesis of sulfolipid-1 (SL-1), a major cell wall glycolipid and the most abundant sulfated metabolite found in Mycobacterium tuberculosis, that is a potential virulence factor thought to mediate host-pathogen interactions.
  Evidence for the pathway: experimental (PMID:22360425)
